SynGO synapse annotation of SLITRK4
Organism: Homo sapiens
Type: Gene Ontology causal activity model
Rationale: 19/2/2018 Pim - Overexpression (Fig.2) and KD (Fig.3) of SLITRK4 changes the number of Glut (not GABA) synapses.. Experimental description: Methods Artificial synapse-formation assays, cell-adhesion assays, and cell surface labeling assays were performed with HEK293T cells as previously described (22, 30). (ref.) Primary rat hippocampal neurons were cultured from E18 embryos. Overexpressed proteins: - "pCDNA1-Slitrk3 encodes full-length mouse Slitrk3" - "pGW1-Slitrk3 encodes full-length human Slitrk3" - "pCMV5-Slitrk4 encodes full-length human Slitrk4" - "pCMV5-Slitrk5 encodes full-length Slitrk5" (species not mentioned) - "pCMV5-Slitrk1-monomeric Venus (mVenus) encodes full-length human Slitrk1" - "pCMV5-Slitrk2-mVenus encodes full-length human Slitrk2" - human PTP-δ-Ecto (NM_002839, aa 21-1174) (traced back to PMID:20139422) - human PTP-σ-Ecto (NM_130854, aa 30-1167) (traced back to PMID:20139422) - Selected human species based on overexpressed protein.

Annotated activities:
1. activity of SLITRK4 [PMID 23345436]
   part of: regulation of synapse organization (occurs in glutamatergic synapse (part of hippocampal formation)) [PMID 23345436]

Gene products: SLITRK4